MNXR96998: L-cysteine/L-glutamine Na-dependent exchange (Cys-L in)

Reaction: Na(+) (MNXM27) [side 1] + L-glutamine (MNXM37) [side 2] + L-cysteine (MNXM738068) [side 1] = Na(+) (MNXM27) [side 2] + L-glutamine (MNXM37) [side 1] + L-cysteine (MNXM738068) [side 2]
Mass and charge balanced. Transport between compartments.
Compounds:
- Na(+) (MNXM27; chebi:29101), Na, charge 1, SMILES [Na+]
- L-glutamine (MNXM37; chebi:58359), C5H10N2O3, charge 0, SMILES NC(=O)CC[C@H]([NH3+])C(=O)[O-]
- L-cysteine (MNXM738068; chebi:35235), C3H7NO2S, charge 0, SMILES [NH3+][C@@H](CS)C(=O)[O-]

The same reaction in each source database:
- BiGG CYSGLNNaEx (L-cysteine/L-glutamine Na-dependent exchange (Cys-L in)): L-Cysteine [cytosol] + Sodium [cytosol] + L-Glutamine [extracellular] = L-Glutamine [cytosol] + L-Cysteine [extracellular] + Sodium [extracellular]
- VMH CYSGLNNaEx: Sodium [extracellular] + L-cysteine [extracellular] + L-glutamine [cytosol] => Sodium [cytosol] + L-cysteine [cytosol] + L-glutamine [extracellular]
